Relations of Homo sapiens BLOC1S6 in Comparative Toxicogenomics Database, through Pathway Commons
This database curates links between chemicals and genes. Its gene-to-gene pairs are inferred by rule, often only because both genes are linked to the same chemical, so the cited papers may not show a direct effect.

BLOC1S6 has its state changed by ABCB1 [PMID 25728017, 28903495]; ALAD [PMID 16341691, 19515364, 20510440, 28903495, 30025905, 30081045]; ALDH2 [PMID 28212632, 28903495]; BACH1 [PMID 28903495, 36096218]; GCLM [PMID 25728017, 28903495]; GSTT1 [PMID 25728017, 28903495]; HECTD4 [PMID 28212632, 28903495]; MT2A [PMID 22005883, 28903495]; MYL2 [PMID 28212632, 28903495]; OGA; SLC11A2 [PMID 25483413, 28903495]; SLC4A7 [PMID 17687451, 28903495]; STIM1 [PMID 24953315, 28903495]; TRPC1 [PMID 24953315, 28903495]; VDR [PMID 19515364, 20692022, 23433214, 28903495].
BLOC1S6 is affected by CGP 52608 [PMID 28238834]; aflatoxin B1 [PMID 27153756]; all-trans-retinoic acid [PMID 33167477]; benzo[a]pyrene [PMID 30157460]; benzo[a]pyrene diol epoxide I [PMID 20018196, 26238291]; benzo[e]pyrene [PMID 30157460]; copper(II) sulfate [PMID 19549813]; coumestrol [PMID 19167446]; dicrotophos [PMID 28302478]; enzyme inhibitor [PMID 23301498]; ethyl methanesulfonate [PMID 23649840]; heroin [PMID 16710320]; lead(0) [PMID 28903495]; methapyrilene [PMID 30157460]; phenobarbital [PMID 19159669]; polychlorobiphenyl [PMID 21334430]; testosterone [PMID 21669218, 33359661].
BLOC1S6 is in a complex with RORA.